Sulfamethoxazole
Homo sapiens, Comparative Toxicogenomics Database, MeSH D013420

Sulfamethoxazole results in increased expression of mRNA:
- MIR155, MIR18A, MIR21 (PMID 29644860)
- PIR (PMID 22609641)

Sulfamethoxazole results in decreased activity of protein:
- ABCB11 (PMID 24014644)

Sulfamethoxazole results in increased secretion of protein:
- CXCL8 (PMID 22609641)

Sulfamethoxazole affects the expression of mRNA:
- HLA-G (PMID 25811541)

Sulfamethoxazole results in decreased expression of mRNA:
- PHYH (PMID 15342952)

Interactions in context:
- Sulfamethoxazole inhibits the reaction [ABCB11 protein results in increased transport of Taurocholic Acid] (PMID 24014644)
- Sulfamethoxazole metabolite binds to and results in increased metabolism of ALB protein (PMID 19358516)
- Sulfamethoxazole metabolite binds to and results in increased metabolism of GSTP1 protein (PMID 19358516)
- [MPO protein co-treated with Hydrogen Peroxide] results in increased oxidation of Sulfamethoxazole (PMID 25531135)
- [[MPO protein co-treated with Hydrogen Peroxide] results in increased oxidation of Sulfamethoxazole] which results in increased chemical synthesis of 4-nitrososulfamethoxazole (PMID 25531135)
- NAT2 protein results in increased metabolism of Sulfamethoxazole (PMID 16847467)

Effects on cell and tissue processes:
- Glutaral inhibits the reaction [[Sulfamethoxazole results in increased antigen processing and presentation of exogenous antigen] which results in increased positive regulation of activated T cell proliferation], in B-Lymphocytes, Cell Line, Transformed (PMID 25531135)
- Glutaral inhibits the reaction [[Sulfamethoxazole results in increased antigen processing and presentation of exogenous antigen] which results in increased secretion of IFNG protein], in B-Lymphocytes, Cell Line, Transformed (PMID 25531135)
- Methimazole inhibits the reaction [[Sulfamethoxazole results in increased antigen processing and presentation of exogenous antigen] which results in increased positive regulation of activated T cell proliferation], in B-Lymphocytes, Cell Line, Transformed (PMID 25531135)
- Methimazole inhibits the reaction [[Sulfamethoxazole results in increased antigen processing and presentation of exogenous antigen] which results in increased secretion of IFNG protein], in B-Lymphocytes, Cell Line, Transformed (PMID 25531135)
- Sulfamethoxazole results in increased antigen processing and presentation of exogenous antigen, in B-Lymphocytes, Cell Line, Transformed (PMID 25531135)
- [Sulfamethoxazole results in increased antigen processing and presentation of exogenous antigen] which results in increased positive regulation of activated T cell proliferation, in B-Lymphocytes, Cell Line, Transformed (PMID 25531135)
- [Sulfamethoxazole results in increased antigen processing and presentation of exogenous antigen] which results in increased secretion of IFNG protein, in B-Lymphocytes, Cell Line, Transformed (PMID 25531135)
